Drug: Risvodetinib (USAN/INN)
KEGG drug D12828

## Properties
- Formula: C33H34N8O2
- Exact mass: 574.2805
- Mol weight: 574.67

## Efficacy
- Antiparkinsonian, Tyrosine kinase inhibitor

## Targets
- ABL1

## Pathways of the targets
- Cell cycle (hsa04110)
- Axon guidance (hsa04360)
- Neurotrophin signaling pathway (hsa04722)

## Class
- Antineoplastic
- DG01918  Tyrosine kinase inhibitor

## Classification
- Drug groups > Antineoplastic > DG01918  Tyrosine kinase inhibitor > DG03300  Risvodetinib
- Target-based classification of drugs > Protein kinases > Non-receptor tyrosine kinases > ABL family > ABL1

## Comment
- Treatment of Parkinson's disease
- Chemical structure group: DG03300

## Cross-references
- CAS: 2031185-00-7
- PubChem: 497621241
